Pathway: polypeptide chain elongation
Organism: Saccharomyces cerevisiae (strain AWRI1631) (Baker's yeast)

Class: Protein biosynthesis

Member: Elongation factor G, mitochondrial, gene MEF1, UniProt B5VN01
  Location: Mitochondrion
  Function: Mitochondrial GTPase that catalyzes the GTP-dependent ribosomal translocation step during translation elongation. During this step, the ribosome changes from the pre-translocational (PRE) to the post-translocational (POST) state as the newly formed A-site-bound peptidyl-tRNA and P-site-bound deacylated tRNA move to the P and E sites, respectively. Catalyzes the coordinated movement of the two tRNA molecules, the mRNA and conformational changes in the ribosome.
  Evidence for the pathway: by sequence model
